A KEGG ortholog group

[Pathways]
- Hippo signaling pathway (map04390)
- Hippo signaling pathway - fly (map04391)
- Tight junction (map04530)
- Human papillomavirus infection (map05165)

[Functional classification]
- KEGG Orthology (KO) > Brite Hierarchies > Protein families: genetic information processing > Membrane trafficking
- Membrane trafficking > Exocytosis > Small GTPases and associated proteins > Rab associated proteins

The ortholog described above: lethal(2) giant larvae protein
KEGG ortholog K06094
Symbol: LLGL

[Genes in model organisms]
- Homo sapiens (human): LLGL2, LLGL1
- Mus musculus (house mouse): Llgl1, Llgl2
- Drosophila melanogaster (fruit fly): l(2)gl
- Rattus norvegicus (rat): Llgl2, Llgl1
- Danio rerio (zebrafish): llgl1, llgl2

[References]
- Koyama K et al. The human homologue of the murine Llglh gene (LLGL) maps within the Smith-Magenis syndrome region in 17p11.2. Cytogenet Cell Genet 72:78-82 (1996) PMID:8565641
